SEED subsystem: Mannose Metabolism

Functional roles, each with the reactions it catalyses.

Fructokinase in mannoside utilization gene cluster (EC 2.7.1.4)
  ATP + D-Mannose <=> ADP + H+ + D-mannose-6-phosphate (rxn00975)
Mannose-6-phosphate isomerase (EC 5.3.1.8)
  D-mannose-6-phosphate <=> D-fructose-6-phosphate (rxn00559)
PTS system, mannose-specific IIA component (EC 2.7.1.69)
  Phosphoenolpyruvate [inside] + D-Mannose [outside] => Pyruvate [inside] + D-mannose-6-phosphate [inside] (rxn05610)
PTS system, mannose-specific IIB component (EC 2.7.1.69)
  Phosphoenolpyruvate [inside] + D-Mannose [outside] => Pyruvate [inside] + D-mannose-6-phosphate [inside] (rxn05610)
PTS system, mannose-specific IIC component (EC 2.7.1.69)
  Phosphoenolpyruvate [inside] + D-Mannose [outside] => Pyruvate [inside] + D-mannose-6-phosphate [inside] (rxn05610)
PTS system, mannose-specific IID component (EC 2.7.1.69)
  Phosphoenolpyruvate [inside] + D-Mannose [outside] => Pyruvate [inside] + D-mannose-6-phosphate [inside] (rxn05610)
Phosphomannomutase (EC 5.4.2.8)
  D-mannose-6-phosphate <=> D-Mannose1-phosphate (rxn01329)
Mannose-1-phosphate guanylyltransferase (GDP) (EC 2.7.7.22)
  GDP + H+ + D-Mannose1-phosphate <=> Phosphate + GDP-mannose (rxn00640)
Mannose-1-phosphate guanylyltransferase (EC 2.7.7.13 )
  GTP + H+ + D-Mannose1-phosphate <=> PPi + GDP-mannose (rxn00641)

Class: Carbohydrates > Monosaccharides